Regulated entity: IGF2R
Type: protein
Organism: Homo sapiens
Identifier: P11717
Protein name: Cation-independent mannose-6-phosphate receptor

Curated causal relations that act on it:
1. GZMB (Granzyme B) up-regulates IGF2R by binding.
  Evidence (PMID 11081635; Homo sapiens): The serine proteinase granzyme b is crucial for the rapid induction of target cell apoptosis by cytotoxic t cells. We now present evidence that this receptor is the cation-independent mannose 6-phosphate/insulin-like growth factor receptor (ci-mpr). Inhibition of the granzyme b ci-mpr interaction prevented granzyme b cell surface binding, uptake, and the induction of apoptosis.
2. IGF2 (Insulin-like growth factor 2) up-regulates IGF2R by binding.
  Evidence (PMID 11867533; Homo sapiens): Insulin-like growth factor ii receptor (igf2r) is a multifunctional cell surface receptor implicated in tumour suppression. Its growth inhibitory activity has been associated with an ability to bind igf-ii.
3. GCC2 (GRIP and coiled-coil domain-containing protein 2) up-regulates the activity of IGF2R by relocalization.
  Evidence (PMID 18195106): Rab9-dependent transport from late endosomes to the Golgi requires the Rab9 effectors p40 (Diaz et al., 1997) and TIP47 (Diaz and Pfeffer, 1998), a protein that recognizes the cytoplasmic domains of the two types of MPRs and packages them into nascent transport vesicles (Carroll et al., 2001). MPR recycling also utilizes a TGN-localized coiled-coil protein named GCC185 that is also a Rab9 effector
4. LE-TGN SNARE (complex: STX16, STX10, VAMP3, VTI1A) up-regulates the activity of IGF2R by relocalization.
  Evidence (PMID 18195106; Homo sapiens): These findings place the retromer complex upstream of both STX10 function and the GCC185 tethering complex in MPR transport. Together, our data suggest that STX10, STX16, Vti1a, and VAMP3 are important for the trafficking of both CD- and CI-MPRs. Thus, MPRs must pass through a compartment of pH ≤ 5.5 before returning to the Golgi to carry out their biological function.
5. PLIN3 (Perilipin-3) up-regulates the activity of IGF2R by relocalization.
  Evidence (PMID 9590177; Chlorocebus aethiops, COS cell): TIP47 is present in cytosol and on endosomes and is required for MPR transport from endosomes to the trans-Golgi network in vitro and in vivo. TIP47 recognizes a phenylalanine/tryptophan signal in the tail of the cation-dependent MPR that is essential for its proper sorting within the endosomal pathway. These data suggest that TIP47 binds MPR cytoplasmic domains and facilitates their collection into transport vesicles destined for the Golgi.
6. RABEPK (Rab9 effector protein with kelch motifs) up-regulates the activity of IGF2R by relocalization.
  Evidence (PMID 9230071): P40 is a very potent transport factor in that the pure, recombinant protein can stimulate, significantly, an in vitro transport assay that measures transport of mannose 6-phosphate receptors from endosomes to the trans-Golgi network. The functional importance of p40 is confirmed by the finding that anti-p40 antibodies inhibit in vitro transport. Finally, p40 shows synergy with Rab9 in terms of its ability to stimulate mannose 6-phosphate receptor transport. These data are consistent with a model in which p40 and Rab9 act together to drive the process of transport vesicle docking.
7. SNX5 (Sorting nexin-5) down-regulates the quantity of IGF2R by binding.
  Evidence (PMID 32150533; Homo sapiens, HeLa cell): Here, we discovered that the binding between SNX-BARs and CI-MPR or IGF1R is mediated by the phox-homology (PX) domain of SNX5 or SNX6 and a bipartite motif, termed SNX-BAR-binding motif (SBM), in the cargoes. our studies establish that SNX-BARs function as a direct cargo-selecting module for a large set of transmembrane proteins transiting the endosome, in addition to their roles in phospholipid recognition and biogenesis of tubular structures.
8. SNX6 (Sorting nexin-6) down-regulates the quantity of IGF2R by binding.
  Evidence (PMID 32150533; Homo sapiens, HeLa cell): Here, we discovered that the binding between SNX-BARs and CI-MPR or IGF1R is mediated by the phox-homology (PX) domain of SNX5 or SNX6 and a bipartite motif, termed SNX-BAR-binding motif (SBM), in the cargoes. our studies establish that SNX-BARs function as a direct cargo-selecting module for a large set of transmembrane proteins transiting the endosome, in addition to their roles in phospholipid recognition and biogenesis of tubular structures.
9. CSNK2A1 (Casein kinase II subunit alpha) acts, with unknown effect, on IGF2R by phosphorylation at Ser2484 (LVSFHDDsDEDLLHI), Ser2409 (LHGDDQDsEDEVLTI).
  Evidence (PMID 8318012; Homo sapiens): The two sites phosphorylated by ck ii in vivo and in vitro are ser82 and ser157.
10. PRKACA (cAMP-dependent protein kinase catalytic subunit alpha) acts, with unknown effect, on IGF2R by phosphorylation at Ser2347 (TTCCRRSsNVSYKYS).
  Evidence (PMID 8318012; Homo sapiens): Pka phosphorylates the cytoplasmic mpr 300 domain at ser20 and at a non-identified site,